# L-leucyl-tRNA(Leu):[protein] N-terminal L-lysine leucyltransferase
KEGG reaction R11443

Equation:
L-Leucyl-tRNA + L-Lysyl-protein <=> tRNA(Leu) + L-Leucyl-L-lysyl-protein

Compounds:
tRNA(Leu) (C01645)
L-Leucyl-tRNA (C02047, C21H32N6O11PR(C5H8O6PR)n)
L-Leucyl-L-lysyl-protein (C21387, C14H27N4O4R(C2H2NOR)n)
L-Lysyl-protein (C21388, C8H16N3O3R(C2H2NOR)n)

Substrate-product pairs:
L-Leucyl-L-lysyl-protein / L-Lysyl-protein (RC00064)

Enzymes:
lysine/arginine leucyltransferase (EC 2.3.2.6)

Orthologs:
leucyl/phenylalanyl-tRNA---protein transferase (aat, K00684): E. coli aat

Cross-references:
RHEA: 12343
